Regulated entity: UBE2Q1
Type: protein
Organism: Homo sapiens
Identifier: Q7Z7E8
Protein name: Ubiquitin-conjugating enzyme E2 Q1

Curated causal relations that act on it:
Ub:E1 (UBA1 substrate) (complex: UBA1, Ubiquitin) up-regulates the activity of UBE2Q1 by ubiquitination.
  Evidence (PMID 34199813; Homo sapiens): The ubiquitination process is mediated sequentially by three classes of enzymes consisting of a Ub-activating enzyme E1, a Ub-conjugating enzyme E2, and a Ub ligase E3. Ub is first activated by E1 in an adenosine 5′-triphosphate (ATP)-dependent manner t

Ub:E1 (UBA6 substrate) (complex: UBA6, Ubiquitin) up-regulates the activity of UBE2Q1 by ubiquitination.
  Evidence (PMID 34199813; Homo sapiens): The ubiquitination process is mediated sequentially by three classes of enzymes consisting of a Ub-activating enzyme E1, a Ub-conjugating enzyme E2, and a Ub ligase E3. Ub is first activated by E1 in an adenosine 5′-triphosphate (ATP)-dependent manner t